CylX protein
KEGG ortholog K11047
Symbol: cylX
